Ligand: ATX-II
Type: peptide

Targets:
1. Nav1.1 [SCN1A] (gating inhibitor, slows inactivation; pEC50 8.2; human; Inhibitor of fast activation; PMID 15169781)
2. Nav1.2 [SCN2A] (gating inhibitor, slows inactivation; pEC50 8.1; human; Inhibitor of fast activation; PMID 15169781)
3. Nav1.3 [SCN3A] (gating inhibitor, slows inactivation; pEC50 6.1; human; PMID 15169781)
4. Nav1.4 [SCN4A] (gating inhibitor, slows inactivation; pEC50 7.0-7.3; human; PMID 15169781, 8660409)
5. Nav1.5 [SCN5A] (gating inhibitor, slows inactivation; pEC50 7.3; human; Inhibitor of fast activation; PMID 15169781)
6. Nav1.6 [SCN8A] (gating inhibitor, slows inactivation; pEC50 6.7; human; PMID 15169781)